Lipopolysaccharide biosynthesis in Zymomonas mobilis
Subsystem of Zymomonas mobilis ZM4 (BioModels BIOMD0000001088), a genome-scale metabolic model of Zymomonas mobilis. It holds 1 reaction and 1 gene.
The model assigns no subsystems; reactions are grouped by the KEGG pathway of their KEGG reaction, so a group may be only a fragment of its pathway.

- CTP; Cytidine 5'-triphosphate; Cytidine triphosphate + 3-Deoxy-D-manno-octulosonate; Ketodeoxyoctonate; KDO; 2-Dehydro-3-deoxy-D-octonate; 3-Deoxy-D-manno-2-octulosonate; 3-Deoxyoctulosonic acid => Diphosphate; Diphosphoric acid; Pyrophosphate; Pyrophosphoric acid; PPi + CMP-3-deoxy-D-manno-octulosonate; CMP-KDO; CMP-beta-KDO in the cytoplasm. 3-deoxy-manno-octulosonate cytidylyltransferase (CMP-KDO synthetase) (EC 2.7.7.38), encoded by Q5NME7.